# CBLL1 (Cbl proto-oncogene like 1)

Organism: Homo sapiens
Source: UbiBrowser, known E3 ligase substrates

E3 family: RING

Substrates (4):
- CDH1 (cadherin 1): CDH1 expression is repressed by transcription factors such as Snail (SNAI1) and its product is degraded after Hakai ubiquitination; PMID 19893985
- ART4 (ADP-ribosyltransferase 4 (inactive) (Dombrock blood group)): PMID 22199232
- ANXA2 (annexin A2): PMID 31952268
- CTTN (cortactin): PMID 22199232
